Complex: UDP-glucuronosyltransferase 1A1 complex, UGT1A1-1-UGT1A1-2 variant
Organism: Homo sapiens
Complex Portal accession: CPX-8541
Also called: UDP-glucuronosyltransferase 1A1 complex, UGT1A1-1-UGT1A1b variant

Membrane-bound UDP-glucuronosyltransferase present in the endoplasmic reticulum that catalyzes the transfer of glucuronic acid to hydroxyl, carboxyl, or amine group compounds. Required for the biotransformation of lipophilic xenobiotics, increasing the conjugated metabolite's water solubility and facilitating excretion into either the urine or bile. UGT1A1 glucuronidates relatively bulky molecules such as bilirubin and planar or smaller molecules such as estradiol. UGT1A1 glucuronidates relatively bulky molecules such as bilirubin and planar or smaller molecules such as estradiol. The UGT1A1-1-UGT1A1-2 variant heteromer has a lower activity than the UGT1A1-1 homomer (CPX-8502) due to a dominant negative effect of the inactive UGT1A1-2 isoform.

Gene Ontology: catalytic complex (GO:1902494); endoplasmic reticulum membrane (GO:0005789); glucuronosyltransferase activity (GO:0015020)

Components:
1. UGT1A1 (UDP-glucuronosyltransferase 1A1, UniProt P22309-1)
2. UGT1A1 (UDP-glucuronosyltransferase 1A1, UniProt P22309-2)

EC: 2.4.1.17
Rhea reactions: RHEA:21032, RHEA:52460, RHEA:52868, RHEA:52880, RHEA:63588, RHEA:63696, RHEA:63720, RHEA:53004, RHEA:53048, RHEA:53072
Reactome: R-HSA-159191
Evidence: physical interaction evidence used in manual assertion (ECO:0000353); intact:EBI-48419867
References: PMID 17179145, PMID 27025983, PMID 27857056